CCDC124: innate immunity interactions
Curated in InnateDB. Organism: Homo sapiens.

- Complex of 37 interactors (physical association). anti tag coimmunoprecipitation, epithelial cell, embryonic kidney cell line, PMID 21903422